very-long-chain-(3R)-3-hydroxyacyl-[acyl-carrier protein]:NADP+ oxidoreductase
KEGG reaction R13263

Equation
Very-long-chain (3R)-3-hydroxyacyl-[acyl-carrier protein] + NADP+ <=> Very-long-chain 3-oxoacyl-[acyl-carrier protein] + NADPH + H+

Compounds
  NADPH (C00005, C21H30N7O17P3)
  NADP+ (C00006, C21H29N7O17P3)
  H+ (C00080, H)
  Very-long-chain 3-oxoacyl-[acyl-carrier protein] (C22862, C5H6O2SR2)
  Very-long-chain (3R)-3-hydroxyacyl-[acyl-carrier protein] (C22863, C5H8O2SR2)

Substrate-product pairs
  Very-long-chain 3-oxoacyl-[acyl-carrier protein] / Very-long-chain (3R)-3-hydroxyacyl-[acyl-carrier protein] (RC00029)

Pathways
  Mycolic acid biosynthesis (map00074)
  Metabolic pathways (map01100)
  Biosynthesis of secondary metabolites (map01110)

Modules
  Meromycolic acid biosynthesis, initiation and elongation FAS II (KasA) (M00885)
  Meromycolic acid biosynthesis, initiation and elongation FAS II (KasA and KasB) (M00886)

Enzymes
  (EC 1.1.1.-)

Orthologs
  meromycolic acid 3-oxoacyl-[acyl-carrier protein] reductase (mabA, K11610)

Comment
  general reaction

References
  Cohen-Gonsaud M et al. Crystal structure of MabA from Mycobacterium tuberculosis, a reductase involved  in long-chain fatty acid biosynthesis. J Mol Biol 320:249-61 (2002) PMID:12079383
  Marrakchi H et al. MabA (FabG1), a Mycobacterium tuberculosis protein involved in the long-chain  fatty acid elongation system FAS-II. Microbiology (Reading) 148:951-960 (2002) PMID:11932442
  Veyron-Churlet R et al. Phosphorylation of the Mycobacterium tuberculosis beta-ketoacyl-acyl carrier  protein reductase MabA regulates mycolic acid biosynthesis. J Biol Chem 285:12714-25 (2010) PMID:20178986
  Silva RG et al. Mycobacterium tuberculosis beta-ketoacyl-acyl carrier protein (ACP) reductase:  kinetic and chemical mechanisms. Biochemistry 45:13064-73 (2006) PMID:17059223
